EC 3.2.1.70: glucan 1,6-alpha-glucosidase

Other names: exo-1,6-alpha-glucosidase; glucodextranase
Class: Hydrolases (EC 3.-.-.-) > Glycosylases (EC 3.2.-.-) > Glycosidases, i.e. enzymes hydrolyzing O- and S-glycosyl compounds (EC 3.2.1.-)
Reaction catalysed:
- Hydrolysis of (1->6)-alpha-D-glucosidic linkages in (1->6)-alpha-D-glucans and derived oligosaccharides
Comments:
- Hydrolysis is accompanied by inversion at C-1, so that new reducing ends are released in the beta-configuration.
- Dextrans and isomaltosaccharides are hydrolyzed, as is isomaltose, but very slowly.
- The enzyme from some sources also possesses the activity of EC 3.2.1.59.

Swiss-Prot proteins (3 in 3 organisms):
- Streptococcus dysgalactiae subsp. equisimilis (Streptococcus equisimilis): dexB (Q59905)
- Streptococcus mutans serotype c (strain ATCC 700610 / UA159): dexB (Q99040)
- Streptococcus pneumoniae serotype 4 (strain ATCC BAA-334 / TIGR4): dexB (Q54796)
